Pathway figure: General schematic of myricetin biosynthesis and transcript profiles of myricetin pathway genes in montbretia
Paper: Flavonol Biosynthesis Genes and Their Use in Engineering the Plant Antidiabetic Metabolite Montbretin A. Sandra Irmisch, et al. Plant Physiol. 2019 Jul;180(3):1277-1290. PMC6752896, F2

Caption: General schematic of myricetin biosynthesis and transcript profiles of myricetin pathway genes in montbretia. A, Enzymes and metabolites of flavonol biosynthesis leading to the formation of the 3′4′5′-hydroxylated flavonol myricetin. B, Heat map showing relative transcript abundance of putative myricetin biosynthetic pathway genes in yC and oC of montbretia.
